# rapgap1

Organism: Dictyostelium discoideum
Source: Gene Ontology annotations (dictyBase)

Targets (1):
- rapA (P18613), Ras GTPase: target of GTPase regulator activity, direct assay, PMID 18039932

Regulator gene: DDB_G0271734, RapGAP/RanGAP domain-containing protein
